Text mining of the figure suggests these Homo sapiens genes: KMT2A, KMT2D, ZNF324, ZNF565, ZNF443, ZNF282, ZNF354B, ZNF331, ID3, SETDB1, SMAD7, ZNF550, ZIK1, ZNF627, ZNF37A, ZNF607, ZNF461, CCN2, ZNF763, ZNF569, ZNF460, ZNF614, ZNF552, ZFHX3, KLF4, SMAD1, TCF7L2, TUBA1A, TUBB4B, EP300, SMAD3, SMAD5, SMAD2, MLYCD, TUBB6, INSR, TUBA1C, SSX2IP, TUBA1B, LRP1, ACACB, TLR5, SLC39A14, NR3C2, SLC7A11, ANGPTL4
Text mining of the figure suggests these Mus musculus genes: Kmt2a, Kmt2d, Id3, Setdb1, Smad7, Zik1, Ccn2, Zfhx3, Klf4, Smad1, Tcf7l2, Tuba1a, Tubb4b, Ep300, Smad3, Smad5, Smad2, Mlycd, Tubb6, Insr, Tuba1c, Ssx2ip, Tuba1b, Lrp1, Acacb, Tlr5, Slc39a14, Nr3c2, Slc7a11, Angptl4

Caption: Over-represented signaling pathways of differentially expressed genes, transcription factors, and differentially connected genes. The circle size for a specific GOTerm (pathway) varies with the order of significance (p-value) level. The biggest node represents the most significant pathway. The pathways were constructed using Cytoscape v3.8.0 (https://cytoscape.org/) using the plugin ClueGO v2.5.4.
Paper: Network and co-expression analysis of airway smooth muscle cell transcriptome delineates potential gene signatures in asthma. Priyanka Banerjee, et al. Sci Rep. 2021;11:14386. PMC8277837, F5
Pathway figure: Network and co-expression analysis of airway smooth muscle cell transcriptome delineates potential gene signatures in asthma
